MNXR132531: type 2 galactoside alpha-(1,2)-fucosyltransferase

Reaction: GDP + 1,4-beta-D-Galactosyl-(alpha-1,2-L-fucosyl)-N-acetyl-D-glucosamine = GDP-L-fucose + N-acetyllactosamine
Not balanced or not checked.
Compounds:
- GDP (MNXM1103285; chebi:58189), C10H12N5O11P2, charge -3, SMILES NC1=NC2=C(N=CN2[C@@H]2O[C@H](COP(=O)([O-])OP(=O)([O-])[O-])[C@@H](O)[C@H]2O)C(=O)N1
- 1,4-beta-D-Galactosyl-(alpha-1,2-L-fucosyl)-N-acetyl-D-glucosamine (MNXM165429; sabiorkM:29716)
- GDP-L-fucose (MNXM1364175; chebi:17009), C16H25N5O15P2, charge 0, SMILES C[C@@H]1OC(OP(=O)(O)OP(=O)(O)OC[C@H]2O[C@@H](N3C=NC4=C3N=C(N)NC4=O)[C@H](O)[C@@H]2O)[C@@H](O)[C@H](O)[C@@H]1O
- N-acetyllactosamine (MNXM729847; chebi:16153), C14H25NO11, charge 0, SMILES CC(=O)N[C@@H]1[C@@H](O)[C@H](O[C@@H]2O[C@H](CO)[C@H](O)[C@H](O)[C@H]2O)[C@@H](CO)O[C@H]1O
EC numbers: 2.4.1.344 (type 2 galactoside alpha-(1,2)-fucosyltransferase); 2.4.1.69 (type 1 galactoside alpha-(1,2)-fucosyltransferase)

The same reaction in each source database:
- SABIO-RK 14002: GDP-L-fucose + N-Acetyllactosamine = GDP + 1,4-beta-D-Galactosyl-(alpha-1,2-L-fucosyl)-N-acetyl-D-glucosamine
